Curated chemical-gene interactions, Comparative Toxicogenomics Database
Organism: Carassius auratus

The compound results in decreased activity of protein:
- CAT, GSR (PMID 23839511)

Interactions in context:
- the compound affects the reaction [decabromodiphenyl ethane affects the activity of CAT protein] (PMID 23839511)
- decabromodiphenyl ethane affects the reaction [the compound results in decreased activity of CAT protein] (PMID 23839511)
- the compound affects the reaction [decabromodiphenyl ethane results in decreased activity of GSR protein] (PMID 23839511)
- decabromodiphenyl ethane affects the reaction [the compound results in decreased activity of GSR protein] (PMID 23839511)

Effects on cell and tissue processes:
- the compound affects glutathione biosynthetic process, in Liver (PMID 23839511)
- the compound affects the reaction [decabromodiphenyl ethane affects glutathione biosynthetic process], in Liver (PMID 23839511)
- the compound results in decreased glutathione biosynthetic process, in Liver (PMID 23880106)
- decabromodiphenyl ethane affects the reaction [the compound affects glutathione biosynthetic process], in Liver (PMID 23839511)
- the compound affects glutathione peroxidase activity, in Liver (PMID 23839511, 23880106)
- the compound affects the reaction [decabromodiphenyl ethane affects glutathione peroxidase activity], in Liver (PMID 23839511)
- decabromodiphenyl ethane affects the reaction [the compound affects glutathione peroxidase activity], in Liver (PMID 23839511)
- the compound promotes the reaction [decabromodiphenyl ethane results in increased membrane lipid catabolic process], in Liver (PMID 23839511)
- the compound results in increased membrane lipid catabolic process, in Liver (PMID 23839511, 23880106)
- decabromodiphenyl ethane promotes the reaction [the compound results in increased membrane lipid catabolic process], in Liver (PMID 23839511)
- the compound inhibits the reaction [decabromodiphenyl ethane results in increased superoxide dismutase activity], in Liver (PMID 23839511)
- the compound results in decreased superoxide dismutase activity, in Liver (PMID 23839511, 23880106)
- decabromodiphenyl ethane inhibits the reaction [the compound results in decreased superoxide dismutase activity], in Liver (PMID 23839511)

Compound: decabromobiphenyl ether (MeSH C010902)
